Adrenals
Organism: Homo sapiens
Source: UniProt tissue, tissue

Members (5):
HSD17B8, KLK6, MGST2, PLVAP, SSTR4